Increased pro-inflammatory cytokine expression leads to Increase in inflammation
Key event relationship 2902, AOP-Wiki
Upstream event: Increased pro-inflammatory cytokine expression
Downstream event: Increase in inflammation

Part of:
- ERa inactivation alters AT expansion and functions and leads to insulin resistance and metabolically unhealthy obesity (AOP 493)